MNXR198594: 5-fluorouridine monophosphate:diphosphate phospho-alpha-D-ribosyl-transferase

Reaction: 5-phospho-alpha-D-ribose 1-diphosphate (MNXM1104453) + 5-fluorouracil (MNXM1368741) = diphosphate (MNXM11) + 5-fluorouridine 5'-phosphate (MNXM6123)
Mass and charge balanced.
Compounds:
- 5-phospho-alpha-D-ribose 1-diphosphate (MNXM1104453; chebi:58017), C5H8O14P3, charge -5, SMILES O=P([O-])([O-])OC[C@H]1O[C@H](OP(=O)([O-])OP(=O)([O-])[O-])[C@H](O)[C@@H]1O
- 5-fluorouracil (MNXM1368741; chebi:46345), C4H3FN2O2, charge 0, SMILES O=C1NC=C(F)C(=O)N1
- diphosphate (MNXM11; chebi:33019), HO7P2, charge -3, SMILES [H]OP(=O)([O-])OP(=O)([O-])[O-]
- 5-fluorouridine 5'-phosphate (MNXM6123; chebi:147410), C9H10FN2O9P, charge -2, SMILES O=C1NC(=O)N([C@@H]2O[C@H](COP(=O)([O-])[O-])[C@@H](O)[C@H]2O)C=C1F
EC numbers: 2.4.2.10 (orotate phosphoribosyltransferase)

The same reaction in each source database:
- KEGG R08231 (5-fluorouridine monophosphate:diphosphate phospho-alpha-D-ribosyl-transferase): 5-FU + 5-Phospho-alpha-D-ribose 1-diphosphate <=> 5-Fluorouridine monophosphate + Diphosphate
